MNXR150387: aldoxime,NADPH:oxygen oxidoreductase (adding cysteine)

Reaction: NADP(+) + S-Alkyl-thiohydroximate + 2 H2O = Aldoxime + O2 + L-cysteine + NADPH
Not balanced or not checked.
Compounds:
- NADP(+) (MNXM5; chebi:58349), C21H25N7O17P3, charge -3, SMILES NC(=O)C1=CC=C[N+]([C@@H]2O[C@H](COP(=O)([O-])OP(=O)([O-])OC[C@H]3O[C@@H](N4C=NC5=C4N=CN=C5N)[C@H](OP(=O)([O-])[O-])[C@@H]3O)[C@@H](O)[C@H]2O)=C1
- S-Alkyl-thiohydroximate (MNXM7753; chebi:80993), C4H7N2O3S*, charge 0, SMILES [*]/C(=N/O)SC[C@H](N)C(=O)O
- H2O (WATER; mnx:WATER), H2O, charge 0, SMILES [H]O[H]
- Aldoxime (MNXM728809; keggC:C02658), CH2NO*, charge 0, SMILES [*]/C=N/O
- O2 (MNXM735438; chebi:15379), O2, charge 0, SMILES O=O
- L-cysteine (MNXM738068; chebi:35235), C3H7NO2S, charge 0, SMILES [NH3+][C@@H](CS)C(=O)[O-]
- NADPH (MNXM738702; chebi:57783), C21H26N7O17P3, charge -4, SMILES NC(=O)C1=CN([C@@H]2O[C@H](COP(=O)([O-])OP(=O)([O-])OC[C@H]3O[C@@H](N4C=NC5=C4N=CN=C5N)[C@H](OP(=O)([O-])[O-])[C@@H]3O)[C@@H](O)[C@H]2O)C=CC1
EC numbers: 1.14.-.-

The same reaction in each source database:
- KEGG R08685 (aldoxime,NADPH:oxygen oxidoreductase (adding cysteine)): Aldoxime + NADPH + Oxygen + L-Cysteine + H+ <=> S-Alkyl-thiohydroximate + NADP+ + 2 H2O
